One subsystem of Irani2015 - Genome-scale metabolic model of P.pastoris N-glycosylation (BioModels BIOMD0000001096), a genome-scale metabolic model of Komagataella pastoris: 42 reactions.

- Alb-Redhill [cytosol] <=> Alb-Redhill [ER]. Alb-Redhill transport, ER, no gene assigned.
- Alb-Redhill [cytosol] <=> Alb-Redhill [extracellular]. Alb-Redhill transport, extracellular, no gene assigned.
- INF [cytosol] <=> INF [ER]. INF transport, ER, no gene assigned.
- INF [cytosol] <=> INF [extracellular]. INF transport, extracellular, no gene assigned.
- hIL4 [cytosol] <=> hIL4 [ER]. hIL4 transport, ER, no gene assigned.
- hIL4 [cytosol] <=> hIL4 [extracellular]. hIL4 transport, extracellular, no gene assigned.
- chy [cytosol] <=> chy [ER]. chy transport, ER, no gene assigned.
- chy [cytosol] <=> chy [extracellular]. chy transport, extracellular, no gene assigned.
- epo [cytosol] <=> epo [ER]. epo transport, ER, no gene assigned.
- epo [cytosol] <=> epo [extracellular]. epo transport, extracellular, no gene assigned.
- PGHS [cytosol] <=> PGHS [ER]. PGHS transport, ER, no gene assigned.
- PGHS [cytosol] <=> PGHS [extracellular]. PGHS transport, extracellular, no gene assigned.
- Alb-Redhill-(GlcNAc)2(Man)8 [ER] <=> Alb-Redhill-(GlcNAc)2(Man)8 [golgi]. Alb-Redhill-(GlcNAc)2(Man)8 transport, Golgi, no gene assigned.
- INF-(GlcNAc)2(Man)8 [ER] <=> INF-(GlcNAc)2(Man)8 [golgi]. INF-(GlcNAc)2(Man)8 transport, Golgi, no gene assigned.
- hIL4-(GlcNAc)2(Man)8 [ER] <=> hIL4-(GlcNAc)2(Man)8 [golgi]. hIL4-(GlcNAc)2(Man)8 transport, Golgi, no gene assigned.
- chy-(GlcNAc)2(Man)8 [ER] <=> chy-(GlcNAc)2(Man)8 [golgi]. chy-(GlcNAc)2(Man)8 transport, Golgi, no gene assigned.
- epo-(GlcNAc)2(Man)8 [ER] <=> epo-(GlcNAc)2(Man)8 [golgi]. epo-(GlcNAc)2(Man)8 transport, Golgi, no gene assigned.
- PGHS-(GlcNAc)2(Man)8 [ER] <=> PGHS-(GlcNAc)2(Man)8 [golgi]. PGHS-(GlcNAc)2(Man)8 transport, Golgi, no gene assigned.
- Alb-Redhill-(GlcNAc)2(Man)9 [golgi] <=> Alb-Redhill-(GlcNAc)2(Man)9 [cytosol]. Alb-Redhill-(GlcNAc)2(Man)9 transport, cytosol, no gene assigned.
- Alb-Redhill-(GlcNAc)2(Man)9 [cytosol] <=> Alb-Redhill-(GlcNAc)2(Man)9 [extracellular]. Alb-Redhill-(GlcNAc)2(Man)9 transport, extracellular, no gene assigned.
- INF-(GlcNAc)2(Man)9 [golgi] <=> INF-(GlcNAc)2(Man)9 [cytosol]. INF-(GlcNAc)2(Man)9 transport, cytosol, no gene assigned.
- INF-(GlcNAc)2(Man)9 [cytosol] <=> INF-(GlcNAc)2(Man)9 [extracellular]. INF-(GlcNAc)2(Man)9 transport, extracellular, no gene assigned.
- hIL4-(GlcNAc)2(Man)9 [golgi] <=> hIL4-(GlcNAc)2(Man)9 [cytosol]. hIL4-(GlcNAc)2(Man)9 transport, cytosol, no gene assigned.
- hIL4-(GlcNAc)2(Man)9 [cytosol] <=> hIL4-(GlcNAc)2(Man)9 [extracellular]. hIL4-(GlcNAc)2(Man)9 transport, extracellular, no gene assigned.
- chy-(GlcNAc)2(Man)9 [golgi] <=> chy-(GlcNAc)2(Man)9 [cytosol]. chy-(GlcNAc)2(Man)9 transport, cytosol, no gene assigned.
- chy-(GlcNAc)2(Man)9 [cytosol] <=> chy-(GlcNAc)2(Man)9 [extracellular]. chy-(GlcNAc)2(Man)9 transport, extracellular, no gene assigned.
- epo-(GlcNAc)2(Man)9 [golgi] <=> epo-(GlcNAc)2(Man)9 [cytosol]. epo-(GlcNAc)2(Man)9 transport, cytosol, no gene assigned.
- epo-(GlcNAc)2(Man)9 [cytosol] <=> epo-(GlcNAc)2(Man)9 [extracellular]. epo-(GlcNAc)2(Man)9 transport, extracellular, no gene assigned.
- PGHS-(GlcNAc)2(Man)9 [golgi] <=> PGHS-(GlcNAc)2(Man)9 [cytosol]. PGHS-(GlcNAc)2(Man)9 transport, cytosol, no gene assigned.
- PGHS-(GlcNAc)2(Man)9 [cytosol] <=> PGHS-(GlcNAc)2(Man)9 [extracellular]. PGHS-(GlcNAc)2(Man)9 transport, extracellular, no gene assigned.
- Alb-Redhill-(GlcNAc)4(Man)3(Gal)2(Sial)2 [golgi] <=> Alb-Redhill-(GlcNAc)4(Man)3(Gal)2(Sial)2 [cytosol]. Alb-Redhill transport, cytosol, no gene assigned.
- Alb-Redhill-(GlcNAc)4(Man)3(Gal)2(Sial)2 [cytosol] <=> Alb-Redhill-(GlcNAc)4(Man)3(Gal)2(Sial)2 [extracellular]. Alb-Redhill transport, extracellular, no gene assigned.
- INF-(GlcNAc)4(Man)3(Gal)2(Sial)2 [golgi] <=> INF-(GlcNAc)4(Man)3(Gal)2(Sial)2 [cytosol]. INF transport, cytosol, no gene assigned.
- INF-(GlcNAc)4(Man)3(Gal)2(Sial)2 [cytosol] <=> INF-(GlcNAc)4(Man)3(Gal)2(Sial)2 [extracellular]. INF transport, extracellular, no gene assigned.
- hIL4-(GlcNAc)4(Man)3(Gal)2(Sial)2 [golgi] <=> hIL4-(GlcNAc)4(Man)3(Gal)2(Sial)2 [cytosol]. hIL4 transport, cytosol, no gene assigned.
- hIL4-(GlcNAc)4(Man)3(Gal)2(Sial)2 [cytosol] <=> hIL4-(GlcNAc)4(Man)3(Gal)2(Sial)2 [extracellular]. hIL4 transport, extracellular, no gene assigned.
- chy-(GlcNAc)4(Man)3(Gal)2(Sial)2 [golgi] <=> chy-(GlcNAc)4(Man)3(Gal)2(Sial)2 [cytosol]. chy transport, cytosol, no gene assigned.
- chy-(GlcNAc)4(Man)3(Gal)2(Sial)2 [cytosol] <=> chy-(GlcNAc)4(Man)3(Gal)2(Sial)2 [extracellular]. chy transport, extracellular, no gene assigned.
- epo-(GlcNAc)4(Man)3(Gal)2(Sial)2 [golgi] <=> epo-(GlcNAc)4(Man)3(Gal)2(Sial)2 [cytosol]. epo transport, cytosol, no gene assigned.
- epo-(GlcNAc)4(Man)3(Gal)2(Sial)2 [cytosol] <=> epo-(GlcNAc)4(Man)3(Gal)2(Sial)2 [extracellular]. epo transport, extracellular, no gene assigned.
- PGHS-(GlcNAc)4(Man)3(Gal)2(Sial)2 [golgi] <=> PGHS-(GlcNAc)4(Man)3(Gal)2(Sial)2 [cytosol]. PGHS transport, cytosol, no gene assigned.
- PGHS-(GlcNAc)4(Man)3(Gal)2(Sial)2 [cytosol] <=> PGHS-(GlcNAc)4(Man)3(Gal)2(Sial)2 [extracellular]. PGHS transport, extracellular, no gene assigned.

Subsystem: Transport recombinant protein